Pathway figure: Pathophysiology of atopic dermatitis (AD)
Paper: Biologics to Treat Atopic Dermatitis: Effectiveness, Safety, and Future Directions. Marjolein S. de Bruin‐Weller, et al. Allergy. 2025 Sep 24;81(2). PMC12862569, F2
Candidate Homo sapiens genes, from OCR of the figure and alias matching: IL33, TSLP, IL25, IL31, IL4R, CCR4, CCR10, CXCR3

Caption: Overview of the pathophysiology of atopic dermatitis (AD). AD is a chronic inflammatory skin disease characterized by epidermal barrier dysfunction, immune dysregulation, and Staphylococcus aureus colonization. In response to barrier disruption, keratinocytes release epithelial‐derived cytokines such as thymic stromal lymphopoietin (TSLP), interleukin (IL)‐25, and IL‐33, collectively known as alarmins, which further impair barrier integrity and initiate type 2 immune responses [18, 19, 20]. These cytokines activate type 2 innate lymphoid cells (ILC2s), leading to the production of IL‐5 and IL‐13, and promote the recruitment of Th2 cells that secrete IL‐4, IL‐5, IL‐13, and IL‐31. Immune cell trafficking is further regulated by chemokine receptors such as CCR4, CCR10, and the prostaglandin D receptor CRTH2. IL‐4, and to a lesser extent IL‐13, can drive B cell class switching to IgE, eosinophil recruitment, and mast cell activation. Chemokines produced by Langerhans cells and dermal dendritic cells such as TARC/CCL17 and PARC/CCL18 facilitate the migration of Th2 cells into the skin, amplifying inflammation. Keratinocyte‐derived TSLP and IL‐33 also activate sensory neurons that transmit itch (pruritus) signals to the central neurol system. This leads to the release of neuropeptides like Substance P, which recruits and activates immune cells such as T cells and mast cells, driving further secretion of IL‐4, IL‐13, and IL‐31, and amplifying the itch–inflammation cycle. Another key pathway is the OX40–OX40L signaling axis. OX40, expressed on activated T cells (including Th1, Th2, Th17, and regulatory T cells), interacts with OX40L, which is found on antigen presenting cells and ILC2s. This interaction supports T cell survival, proliferation, and memory, contributing to the chronic and relapsing nature of AD [18, 21, 22]. In later stages, persistent inflammation can lead to the involvement of Th1, Th22, and CD8 T cells, which produce cytokines such as IFN‐γ and IL‐22, contributing to keratinocyte hyperproliferation and epidermal thickening. Together, these pathways drive the chronic relapsing–remitting nature of AD, with therapeutic interventions targeting key pathways or mediators including IL‐4R (dupilumab, with the IL‐4R being widely expressed immune and nonimmune cells such as keratinocytes, sensory neurons and endothelial cells, with the highest expression on naive B cells, followed by monocytes, neutrophils, ILC2s, and Th2 cells), IL‐13 (tralokinumab, lebrikizumab), IL‐31 (nemolizumab), OX40 receptor (rocatinlimab), and OX40L (amlitelimab) to restore immune balance and barrier function [23]. Figure created with Biorender
